Organism: Oryza sativa subsp. japonica (Rice)

Sub-pathway: trans-4-coumarate from trans-cinnamate
Step 1 of 1: Trans-cinnamate 4-monooxygenase, gene C4HL (Os05g0320700), UniProt Q5W6F1, EC 1.14.14.91
  (E)-cinnamate + reduced [NADPH--hemoprotein reductase] + O2 => (E)-4-coumarate + oxidized [NADPH--hemoprotein reductase] + H2O + H(+) [RHEA:10608]
  Cofactors: heme
  Location: Membrane; Single-pass membrane protein
  Evidence for the pathway: curator inference

Pathway: trans-4-coumarate biosynthesis (phenylpropanoid metabolism) in Oryza sativa subsp. japonica (Rice).
